reductive monocarboxylic acid cycle

Organisms with evidence: Sulfurisphaera tokodaii str. 7, Methanothermobacter thermautotrophicus str. Delta H, Thermotoga maritima, Trichomonas vaginalis, Clostridium acetobutylicum, Hydrogenobacter thermophilus, Pyrococcus furiosus, Methanococcus maripaludis, Chlamydomonas reinhardtii, Streptococcus mutans, Escherichia coli str. K-12 substr. MG1655, Clostridium pasteurianum
Source: MetaCyc

Identifier: PWY-5493
Synonyms: reductive monocarboxylate cycle
Pathway class: CO2 Fixation
Expected taxonomic range: Bacteria
Key reactions: pyruvate synthase; pyruvate formate-lyase

Reaction steps:
1. acetyl-CoA + CO2 + 2 reduced ferredoxin [iron-sulfur] cluster + H+ <=> pyruvate + coenzyme A + 2 oxidized ferredoxin [iron-sulfur] cluster (EC 1.2.7.1; PYRUFLAVREDUCT-RXN)
   enzyme: pyruvate:ferredoxin oxidoreductase [Sulfolobus tokodaii], encoded by ST2300 (P72578); cofactors: a [4Fe-4S] iron-sulfur cluster, thiamine diphosphate, Mg2+
   enzyme: pyruvate synthase [Methanothermobacter thermautotrophicus], encoded by porA (MTH_1739) + porB (MTH_1738) + porC (MTH_1740) + porD (MTH_1740.1); cofactors: a [4Fe-4S] iron-sulfur cluster
   enzyme: pyruvate:ferredoxin oxidoreductase, gene not recorded; cofactors: thiamine diphosphate
   enzyme: pyruvate synthase, gene not recorded
   enzyme: pyruvate:ferredoxin oxidoreductase, gene not recorded (protein α subunit + β subunit); cofactors: a [4Fe-4S] iron-sulfur cluster, thiamine diphosphate; inhibited by coenzyme A (competitive)
   enzyme: pyruvate-ferredoxin oxidoreductase, gene not recorded
   enzyme: pyruvate:ferredoxin oxidoreductase [Thermotoga maritima], encoded by porA (TM_0017) + porB (TM_0018) + porC (TM_0015) + porD (TM_0016); cofactors: a [2Fe-2S] iron-sulfur cluster, a [4Fe-4S] iron-sulfur cluster, thiamine diphosphate; inhibited by nitrite
   enzyme: pyruvate:ferredoxin oxidoreductase [Trichomonas vaginalis], encoded by pfoA (Q27088); cofactors: a [4Fe-4S] iron-sulfur cluster, thiamine diphosphate; inhibited by acetyl-CoA (competitive)
   enzyme: pyruvate synthase [Clostridium acetobutylicum], encoded by pfoA (Q97GY6); cofactors: thiamine diphosphate; inhibited by coenzyme A
   enzyme: pyruvate-ferredoxin oxidoreductase, gene not recorded (protein pyruvate-ferredoxin oxidoreductase subunit); cofactors: thiamine, an iron-sulfur cluster
   enzyme: pyruvate:ferredoxin oxidoreductase [Hydrogenobacter thermophilus], encoded by porA (Q9LBF9) + porB (Q9LBF8) + porG (Q9LBF7) + porD (Q9LBG0)
   enzyme: pyruvate ferredoxin oxidoreductase, gene not recorded (protein pyruvate ferredoxin oxidoreductase α subunit + pyruvate ferredoxin oxidoreductase β subunit + pyruvate ferredoxin oxidoreductase δ subunit + pyruvate ferredoxin oxidoreductase γ subunit)
   enzyme: pyruvate:ferredoxin oxidoreductase, gene not recorded
   enzyme: pyruvate synthase [Pyrococcus furiosus], encoded by porG, porD, porB, porA
   enzyme: pyruvate synthase [Hydrogenobacter thermophilus], encoded by porE
   enzyme: pyruvate synthase [Methanococcus maripaludis], encoded by porD, porC, porB, porA
   enzyme: pyruvate synthase [Chlamydomonas reinhardtii], encoded by PFR1
   follows step 2
2. pyruvate + coenzyme A <=> formate + acetyl-CoA (EC 2.3.1.54; PYRUVFORMLY-RXN)
   enzyme: pyruvate formate lyase, gene not recorded; activated by pyruvate formate lyase activating enzyme
   enzyme: pyruvate formate-lyase [Streptococcus mutans], encoded by pfl (SMU_402); inhibited by glycerone phosphate, D-glyceraldehyde 3-phosphate
   enzyme: pyruvate formate-lyase, gene not recorded (protein activated 2-ketobutyrate formate-lyase / pyruvate formate-lyase 4)
   enzyme: pyruvate formate-lyase [Escherichia coli], encoded by pflB (b0903); inhibited by phosphinate (irreversible), methacrylate (irreversible), oxygen (irreversible); located in cytosol
   enzyme: pyruvate formate-lyase [Clostridium pasteurianum], encoded by pfl (Q46266)
   enzyme: pyruvate formate-lyase [Escherichia coli], encoded by tdcE
   enzyme: pyruvate formate-lyase [Chlamydomonas reinhardtii], encoded by PFL1 (A8HMX2); located in mitochondrion, chloroplast

Genes (13): ST2300, porA, porB, porC, porD, pfoA, porG, porE, PFR1, pfl, pflB, tdcE, PFL1
